CFL1 (Homo sapiens): relations recorded in Comparative Toxicogenomics Database
Gene-to-gene relations here were derived automatically, often by joining two papers through a shared chemical. They need not mean that one gene acts on the other.

CFL1 changes the state of AURKB [PMID 28499611].
CFL1 controls expression of AURKA [PMID 28499611]; AURKC [PMID 28499611].
CFL1 has its expression controlled by FGF2 [PMID 37664457]; INS [PMID 28628672]; NAT10 [PMID 35877022]; PARG [PMID 25628927].
CFL1 has its state changed by AGL [PMID 24700805, 24802182]; AHR [PMID 8738555, 24802182]; ALDH2 [PMID 20043646, 25263579]; APP [PMID 17964426, 20043646]; ATOX1 [PMID 15359738, 32278528]; ATP7A [PMID 11350187, 14985339, 15359738, 15467011, 15923132, 21336677 and 5 more]; ATP7B [PMID 15359738, 16549536, 24368744, 24522273, 32278528]; BGN [PMID 20043646, 35234341]; CLDN3 [PMID 15359738, 23053666]; CLDN4 [PMID 15359738, 23053666]; CP [PMID 12572680, 20043646]; DEK [PMID 24802182, 28558019]; ESR1 [PMID 24802182, 31520823]; FAM66C [PMID 24802182, 34418280]; FGF21 [PMID 15902306, 24802182]; FLOT1 [PMID 22669515, 25895662]; FLOT2 [PMID 22669515, 25895662]; G3BP1 [PMID 24802182, 35945655]; HNF1B [PMID 24802182, 32623698]; IGF1 [PMID 24802182, 29330302]; INS [PMID 3511099, 7956951, 8725009, 8895337, 9589670, 11162573 and 20 more]; KCND2 [PMID 24802182, 34418280]; LPL [PMID 20628023, 24802182]; MIR23B [PMID 24802182, 34418280]; MTHFR [PMID 15359738, 24583748].
CFL1 has its state changed by NAT2 [PMID 24802182]; NR0B2 [PMID 22062806, 24802182]; NR1I2 [PMID 24204015, 24802182, 26616219]; NUPR1 [PMID 16822955, 24802182]; OGA; OTUB1 [PMID 20043646, 35234341]; PKM [PMID 22574221, 24802182]; PON2 [PMID 16185677, 24802182]; PPARA [PMID 20404010, 24802182]; PPARG [PMID 24802182, 32623698]; RBP4 [PMID 24802182, 31228551]; RETN [PMID 14671216, 24802182]; RNASEL [PMID 24651439, 24802182]; SCO1 [PMID 15359738, 21563821]; SCO2 [PMID 15359738, 21563821, 23345593]; SELENBP1 [PMID 15359738, 23720494]; SGK2 [PMID 24204015, 24802182]; SLC2A1 [PMID 21265952, 23615963, 24802182]; SLC31A1 [PMID 15359738, 25594011, 32278528]; SLC31A2 [PMID 15359738, 24522273]; SLC5A1 [PMID 23927891, 24802182]; SLC7A11 [PMID 20043646, 35234341]; SMIM1 [PMID 15359738, 23720494]; TNF [PMID 7956951, 20943792, 24802182]; YWHAZ [PMID 24802182, 35945655].
CFL1 is affected by 14-Deoxy-11,12-didehydroandrographolide [PMID 22101062]; 3-isobutyl-1-methyl-7H-xanthine [PMID 28628672]; 4-hydroxynon-2-enal; Arsenic [PMID 18414638, 36861143]; Arsenic Trioxide [PMID 19364129]; CGP 52608 [PMID 28238834]; Copper; FR900359 [PMID 37730182]; Glucose [PMID 24802182]; N-methyl-4-phenylpyridinium [PMID 24675778]; Resveratrol [PMID 22349766]; Y-27632 [PMID 17138966]; acrolein [PMID 32845096]; aflatoxin B1 [PMID 27153756]; all-trans-retinoic acid [PMID 33167477]; artenimol; benzo[a]pyrene [PMID 18495319, 25628927]; benzo[a]pyrene diol epoxide I [PMID 20018196]; bisphenol A [PMID 21786754, 24909818, 25181051, 26063408, 29275510, 30903817 and 2 more]; bisphenol F [PMID 28628672, 34186270]; butyric acid [PMID 34581912]; cadmium atom [PMID 33040242]; caffeine [PMID 35688186]; capsaicin [PMID 17303079]; chloropicrin [PMID 26352163, 28476498].
CFL1 is affected by cobalt dichloride [PMID 19320972]; copper(II) oxide [PMID 25470785]; dexamethasone [PMID 28628672]; diallyl trisulfide [PMID 16344271]; dibenzo[a,l]pyrene [PMID 18495319]; disodium selenite [PMID 18175754]; diuron [PMID 35967413]; dopamine [PMID 24675778]; doxorubicin [PMID 29803840]; enzyme inhibitor [PMID 23301498]; ethylene glycol bis(2-aminoethyl)tetraacetic acid [PMID 17303079]; fasudil [PMID 26172442]; haloperidol [PMID 34122009]; hydrogen peroxide [PMID 21179406]; indometacin [PMID 28628672]; ionomycin [PMID 17303079]; ivermectin [PMID 32959892]; lead(0) [PMID 19921347]; lithocholic acid [PMID 21224350]; methyl 4alpha-methylergost-8,24(28)-diene-3,11-dion-26-oate [PMID 20557081]; myricetin [PMID 29698783]; nickel atom [PMID 24768652, 25583101]; okadaic acid [PMID 19397276]; ozone [PMID 32845096]; paracetamol [PMID 26690555].
CFL1 is affected by potassium hydroxide [PMID 21469165]; quercetin [PMID 17292933]; retinoid [PMID 28886987]; ribonucleotide; silicon dioxide [PMID 25895662]; sodium arsenite [PMID 34032870]; sodium dodecyl sulfate [PMID 21469165]; temozolomide [PMID 31758290]; tunicamycin [PMID 22378314]; undecenoic acid [PMID 21469165]; valproic acid [PMID 29154799]; zoledronic acid [PMID 28871336].
CFL1 is in a complex with RORA.